Rubbers (cpd28119) in ModelSEED biochemistry

formula C31H52O7P2R, charge -2; SMILES CC(C)=CCC/C(C)=C/CC/C(C)=C/CC*C/C(C)=C\CC/C(C)=C\CC/C(C)=C\COP(=O)([O-])OP(=O)([O-])O

Synonyms: natural rubber; rubber

MetaCyc Rubbers

Formed in:
- Isopentenyldiphosphate + Rubbers <=> PPi + Rubbers (rxn60840)